SNARE complex (STX6, VAMP3, VAMP4, VAMP8)
Homo sapiens, CORUM

SNARE (N-ethylmaleimide-sensitive factor attachment protein receptor) complexes are responsible for membrane fusion in the secretory pathway.

Functions: vesicle fusion; synaptic vesicle exocytosis; SNARE complex; synaptic vesicle transport; membrane fusion
Cell line: HeLa cells
Purification: coimmunoprecipitation; electron microscopy
Reference: PMID 11839770

Subunits (4):
- STX6 (syntaxin 6): Syntaxin-6
- VAMP3 (vesicle associated membrane protein 3): Vesicle-associated membrane protein 3
- VAMP4 (vesicle associated membrane protein 4): Vesicle-associated membrane protein 4
- VAMP8 (vesicle associated membrane protein 8): Vesicle-associated membrane protein 8
